RHEA:43544: tyramine--L-glutamate ligase

Enzyme classification: EC 6.3.4.24, tyramine--L-glutamate ligase
Equation: tyramine + L-glutamate + ATP = gamma-L-glutamyltyramine + ADP + phosphate + H(+)
Left side:
- tyramine [tyraminium]: CHEBI:327995; formula C8H12NO, charge 1; SMILES [NH3+]CCc1ccc(O)cc1
- L-glutamate [L-glutamate(1−)]: CHEBI:29985; formula C5H8NO4, charge -1; SMILES [NH3+][C@@H](CCC(=O)[O-])C(=O)[O-]
- ATP [ATP(4−)]: CHEBI:30616; formula C10H12N5O13P3, charge -4; SMILES Nc1ncnc2c1ncn2[C@@H]1O[C@H](COP(=O)([O-])OP(=O)([O-])OP(=O)([O-])[O-])[C@@H](O)[C@H]1O
Right side:
- gamma-L-glutamyltyramine [γ-glutamyltyramine zwitterion]: CHEBI:83425; formula C13H18N2O4, charge 0; SMILES [NH3+][C@@H](CCC(=O)NCCc1ccc(O)cc1)C(=O)[O-]
- ADP [ADP(3−)]: CHEBI:456216; formula C10H12N5O10P2, charge -3; SMILES Nc1ncnc2c1ncn2[C@@H]1O[C@H](COP(=O)([O-])OP(=O)([O-])[O-])[C@@H](O)[C@H]1O
- phosphate [hydrogenphosphate]: CHEBI:43474; formula HO4P, charge -2; SMILES O=P([O-])([O-])O
- H(+) [hydron]: CHEBI:15378; formula H, charge 1; SMILES [H+]
Reaction SMILES (left to right): [NH3+]CCC1=CC=C(O)C=C1.[NH3+][C@@H](CCC(=O)[O-])C(=O)[O-].NC1=NC=NC2=C1N=CN2[C@@H]1O[C@H](COP(=O)([O-])OP(=O)([O-])OP(=O)([O-])[O-])[C@@H](O)[C@H]1O>>[NH3+][C@@H](CCC(=O)NCCC1=CC=C(O)C=C1)C(=O)[O-].NC1=NC=NC2=C1N=CN2[C@@H]1O[C@H](COP(=O)([O-])OP(=O)([O-])[O-])[C@@H](O)[C@H]1O.O=P([O-])([O-])O.[H+]
Status: approved, chemically balanced.
Cross-references: MetaCyc RXN-15947; KEGG R10902

Enzymes curated in Swiss-Prot (2 proteins, 2 organisms):
- Methanocaldococcus fervens (strain DSM 4213 / JCM 15782 / AG86) (Methanococcus fervens): mfnD, Tyramine--L-glutamate ligase (C7P8V7; experimental; PMID:25211225)
- Methanocaldococcus jannaschii (strain ATCC 43067 / DSM 2661 / JAL-1 / JCM 10045 / NBRC 100440) (Methanococcus jannaschii): mfnD, Tyramine--L-glutamate ligase (Q58225; by similarity)

Literature: PMID:25211225
